TBL2: innate immunity interactions
Curated in InnateDB. Organism: Homo sapiens.

SUZ12 interacts with TBL2 (physical association). anti bait coimmunoprecipitation, epithelial cell, prostate gland, PMID 24457600; affinity chromatography technology, PMID 24457600